A KEGG ortholog group

[Reactions catalysed]
- Hexadecanoyl-[acp] + H2O <=> Acyl-carrier protein + Hexadecanoic acid (R01706)
- Dodecanoyl-[acyl-carrier protein] + H2O <=> Acyl-carrier protein + Dodecanoic acid (R04014)
- Octanoyl-[acp] + H2O <=> Acyl-carrier protein + Octanoic acid (R08157)
- Decanoyl-[acp] + H2O <=> Acyl-carrier protein + Decanoic acid (R08158)
- Tetradecanoyl-[acp] + H2O <=> Acyl-carrier protein + Tetradecanoic acid (R08159)
- Long-chain acyl-[acyl-carrier protein] + H2O <=> Acyl-carrier protein + Long-chain fatty acid (R12329)

[Pathways]
- Fatty acid biosynthesis (map00061)
- Metabolic pathways (map01100)
- Fatty acid metabolism (map01212)

[Functional classification]
- KEGG Orthology (KO) > Brite Hierarchies > Protein families: metabolism > Lipid biosynthesis proteins
- Enzymes > 3. Hydrolases > 3.1  Acting on ester bonds > 3.1.2  Thioester hydrolases > 3.1.2.14  oleoyl-[acyl-carrier-protein] hydrolase
- Enzymes > 3. Hydrolases > 3.1  Acting on ester bonds > 3.1.2  Thioester hydrolases > 3.1.2.21  dodecanoyl-[acyl-carrier-protein] hydrolase
- Lipid biosynthesis proteins > Fatty acid synthase > Component type

Name of this ortholog: fatty acyl-ACP thioesterase B
KEGG ortholog K10781
Symbol: FATB
EC: 3.1.2.14, 3.1.2.21

[Genes in model organisms]
- Arabidopsis thaliana (thale cress): FATB
- Oryza sativa japonica (Japanese rice): 4340093, 4341431, 4351056

[Cross-references]
- GO: 0016295 0016296 0047381

[References]
- Salas JJ and Ohlrogge JB. Characterization of substrate specificity of plant FatA and FatB acyl-ACP thioesterases. Arch Biochem Biophys 403:25-34 (2002) PMID:12061798
